# Syvn1 (synovial apoptosis inhibitor 1, synoviolin)

Organism: Mus musculus
Source: UbiBrowser, known E3 ligase substrates

E3 family: RING

Substrates (8):
- Ern1 (endoplasmic reticulum to nucleus signalling 1): PMID 22199232
- Mafa (MAF bZIP transcription factor A): Furthermore, mechanistic assay results indicate that HRD1 is a novel E3 ubiquitin ligase that targets MafA for ubiquitination and degradation in diabetic beta-cells, resulting in cytoplasmic accumulation of MafA and in the reduction of its biological function in the nucleus; PMID 32086291
- Mavs (mitochondrial antiviral signaling protein): Gain- and loss-of-function experiments indicated that Mfn2 interacted with MAVS and recruited E3 ligase SYVN1 to promote the polyubiquitination of MAVS; PMID 32943610
- Ncstn (nicastrin): PMID 22199232
- Nfe2l2 (nuclear factor, erythroid derived 2, like 2): Furthermore, HRD1 served as an E3-ligase to facilitate the downregulation of NRF2 through ubiquitination-degradation pathway, and the QSLVPDI motif on NRF2 constituted an active site for its interaction with HRD1; PMID 33654072
- Pfkp (phosphofructokinase, platelet): Mechanistically, HRD1 interacted and colocalized with PFKP in the cytoplasm, targeted PFKP for ubiquitination and degradation, and ultimately reduced PFKP expression and activity in breast cancer cells; PMID 33588886
- Sgk1 (serum/glucocorticoid regulated kinase 1): PMID 22199232
- Trp53 (transformation related protein 53): PMID 22199232
